Reaction: 9 hexadecanoate + 8 Alpha linolenic acid 183 + 8 Gamma linolenic acid 183 + Monoacylglycerol L major + 29 (9Z,12Z)-octadecadienoate + 33 (9Z)-octadecenoate + 10 octadecanoate + 3 tetradecanoate = 1 2 Diacylglycerol L major + 100 H2O
Not balanced or not checked.
Compounds:
- hexadecanoate (MNXM108; chebi:7896), C16H31O2, charge -1, SMILES CCCCCCCCCCCCCCCC(=O)[O-]
- Alpha linolenic acid 183 (MNXM1092561; biggM:alpla)
- Gamma linolenic acid 183 (MNXM1092993; biggM:gamla)
- Monoacylglycerol L major (MNXM1093338; biggM:mag_LM)
- (9Z,12Z)-octadecadienoate (MNXM1108069; chebi:30245), C18H31O2, charge -1, SMILES CCCCC/C=C\C/C=C\CCCCCCCC(=O)[O-]
- (9Z)-octadecenoate (MNXM1364393; chebi:30823), C18H33O2, charge -1, SMILES CCCCCCCC/C=C\CCCCCCCC(=O)[O-]
- octadecanoate (MNXM236; chebi:25629), C18H35O2, charge -1, SMILES CCCCCCCCCCCCCCCCCC(=O)[O-]
- tetradecanoate (MNXM314; chebi:30807), C14H27O2, charge -1, SMILES CCCCCCCCCCCCCC(=O)[O-]
- 1 2 Diacylglycerol L major (MNXM1091587; biggM:12dgr_LM)
- H2O (WATER; mnx:WATER), H2O, charge 0, SMILES [H]O[H]

The same reaction in each source database:
- BiGG: H+ + 0.09 Hexadecanoate (n-C16:0) + 0.1 Octadecanoate (n-C18:0) + 0.33 Octadecenoate (n-C18:1) + 0.03 Tetradecanoate (n-C14:0) + 0.29 Octadecadienoate  n C182  C18H31O2 + 0.08 Gamma linolenic acid  183  C18H29O2 + 0.08 Alpha linolenic acid  183  C18H29O2 + 0.01 Monoacylglycerol  L major  C2070H3862O400 = H2O H2O + 0.01 1 2 Diacylglycerol  L major  C3840H6924O500

Names: Lipase

Source identifiers: BiGG LPS2_LM
MetaNetX MNXR159445
